9-cis-retinol:NAD+ oxidoreductase
KEGG reaction R08382

Equation
9-cis-Retinol + NAD+ <=> 9-cis-Retinal + NADH + H+

Compounds
- NAD+ (C00003, C21H28N7O14P2)
- NADH (C00004, C21H29N7O14P2)
- H+ (C00080, H)
- 9-cis-Retinal (C16681, C20H28O)
- 9-cis-Retinol (C16682, C20H30O)

Substrate-product pairs
- NAD+ / NADH (RC00001)
- 9-cis-Retinal / 9-cis-Retinol (RC00649)

Pathways
- Retinol metabolism (map00830)
- Metabolic pathways (map01100)

Enzymes
- 11-cis-retinol dehydrogenase (EC 1.1.1.315)

Orthologs
- 11-cis-retinol dehydrogenase / 3alpha-hydroxysteroid dehydrogenase (RDH5, K00061): human RDH5

Cross-references
- RHEA: 42055
